RN7SL32P (Homo sapiens): relations recorded in Comparative Toxicogenomics Database

RN7SL32P is affected by S-(1,2-dichlorovinyl)-L-cysteine [PMID 35811015]; lipopolysaccharide [PMID 35811015].